MNXR147434: N-acetylneuraminate,ferrocytochrome-b5:oxygen oxidoreductase (N-acetyl-hydroxylating)

Reaction: N-acetylneuraminate (MNXM1106046) + 2 Ferrocytochrome b5 (MNXM726616) + O2 (MNXM735438) = N-glycoloylneuraminate (MNXM1106131) + 2 Ferricytochrome b5 (MNXM726598) + H2O (WATER)
Not balanced or not checked.
Compounds:
- N-acetylneuraminate (MNXM1106046; chebi:35418), C11H18NO9, charge -1, SMILES CC(=O)N[C@H]1[C@H]([C@H](O)[C@H](O)CO)OC(O)(C(=O)[O-])C[C@@H]1O
- Ferrocytochrome b5 (MNXM726616; keggC:C00999)
- O2 (MNXM735438; chebi:15379), O2, charge 0, SMILES O=O
- N-glycoloylneuraminate (MNXM1106131; chebi:29025), C11H18NO10, charge -1, SMILES O=C(CO)N[C@H]1[C@H]([C@H](O)[C@H](O)CO)OC(O)(C(=O)[O-])C[C@@H]1O
- Ferricytochrome b5 (MNXM726598; keggC:C00996)
- H2O (WATER; mnx:WATER), H2O, charge 0, SMILES [H]O[H]
EC numbers: 1.14.18.2 (CMP-N-acetylneuraminate monooxygenase)

The same reaction in each source database:
- KEGG R01803 (N-acetylneuraminate,ferrocytochrome-b5:oxygen oxidoreductase (N-acetyl-hydroxylating)): N-Acetylneuraminate + 2 Ferrocytochrome b5 + Oxygen + 2 H+ <=> N-Glycoloyl-neuraminate + 2 Ferricytochrome b5 + H2O
